MNXR170731: reaction in the MetaNetX namespace

Reaction: 3 reduced [NADPH--hemoprotein reductase] + oleanolate + 3 O2 = 3 oxidized [NADPH--hemoprotein reductase] + gypsogenate + 4 H2O
Not balanced or not checked.

The same reaction in each source database:
- Rhea 56484: oleanolate + 3 reduced [NADPH--hemoprotein reductase] + 3 O2 = gypsogenate + 3 oxidized [NADPH--hemoprotein reductase] + 4 H2O + 4 H(+)
